GFRA4 (Homo sapiens): relations recorded in Comparative Toxicogenomics Database

GFRA4 is affected by Resveratrol [PMID 23557933]; amphotericin B [PMID 28534445]; benzo[a]pyrene [PMID 22316170, 27901495]; propanal [PMID 26079696].